MNXR201340: reaction in the MetaNetX namespace

Reaction: reduced [NADPH--hemoprotein reductase] + campesterol + O2 = oxidized [NADPH--hemoprotein reductase] + (22S)-22-hydroxycampesterol + H2O
Not balanced or not checked.

The same reaction in each source database:
- Rhea 69835: campesterol + reduced [NADPH--hemoprotein reductase] + O2 = (22S)-22-hydroxycampesterol + oxidized [NADPH--hemoprotein reductase] + H2O + H(+)
